dZMP (cpd39456) in ModelSEED biochemistry

formula C10H13N6O6P, charge -2; SMILES Nc1nc(N)c2ncn([C@H]3C[C@H](O)[C@@H](COP(=O)([O-])[O-])O3)c2n1; InChIKey RZZBUMCFKOLHEH-KVQBGUIXSA-L

Synonyms: 2-amino-2'-deoxyadenosine 5''-monophosphate; 9-[2'-deoxy-beta-D-ribofuranosyl]-2,6-diaminopurine 5'-monophosphate; 9-[2'-deoxy-beta-D-ribofuranosyl]-2,6-diaminopurine 5'-phosphate; 9-[2'-deoxy-beta-D-ribofuranosyl]-9H-purin-2,6-diamine 5'-monophosphate

MetaCyc CPD-24553; ChEBI 172927

Formed in:
- (2S)-2-amino-2'-deoxyadenylo-succinate <=> Fumarate + dZMP (rxn56363)
Consumed in:
- ATP + dZMP <=> ADP + dZDP (rxn56364)